Equation: carbamoyl phosphate + L-aspartate = N-carbamoyl-L-aspartate + phosphate + H(+)
Left side:
- carbamoyl phosphate [carbamoyl phosphate(2−)]: CHEBI:58228; formula CH2NO5P, charge -2; SMILES NC(=O)OP(=O)([O-])[O-]
- L-aspartate [L-aspartate(1−)]: CHEBI:29991; formula C4H6NO4, charge -1; SMILES [NH3+][C@@H](CC(=O)[O-])C(=O)[O-]
Right side:
- N-carbamoyl-L-aspartate [N-carbamoyl-L-aspartate(2−)]: CHEBI:32814; formula C5H6N2O5, charge -2; SMILES NC(=O)N[C@@H](CC(=O)[O-])C(=O)[O-]
- phosphate [hydrogenphosphate]: CHEBI:43474; formula HO4P, charge -2; SMILES O=P([O-])([O-])O
- H(+) [hydron]: CHEBI:15378; formula H, charge 1; SMILES [H+]
Reaction SMILES (left to right): NC(=O)OP(=O)([O-])[O-].[NH3+][C@@H](CC(=O)[O-])C(=O)[O-]>>NC(=O)N[C@@H](CC(=O)[O-])C(=O)[O-].O=P([O-])([O-])O.[H+]
Status: approved, chemically balanced.

Enzymes curated in Swiss-Prot (716 proteins, 712 organisms):
- Escherichia coli (strain K12): pyrB (P0A786; experimental; PMID:13319326)
- Homo sapiens (Human): CAD (P27708; experimental; PMID:24332717)
- Mesocricetus auratus (Golden hamster): CAD (P08955; experimental; PMID:9218000)
- Methanocaldococcus jannaschii (strain ATCC 43067 / DSM 2661 / JAL-1 / JCM 10045 / NBRC 100440) (Methanococcus jannaschii): pyrB (Q58976; experimental; PMID:10748118)
- Neurospora crassa (strain ATCC 24698 / 74-OR23-1A / CBS 708.71 / DSM 1257 / FGSC 987): pyr-3 (Q7S8A6; experimental; PMID:5432004, PMID:5472708)
- Saccharomyces cerevisiae (strain ATCC 204508 / S288c) (Baker's yeast): URA2 (P07259; experimental; PMID:4575349, PMID:5552824, PMID:6354093)
- Schizosaccharomyces pombe (strain 972 / ATCC 24843) (Fission yeast): ura1 (Q09794; experimental; PMID:8590465)
- Acaryochloris marina (strain MBIC 11017): pyrB (B0CED7; by sequence model)
- Acetivibrio thermocellus (strain ATCC 27405 / DSM 1237 / JCM 9322 / NBRC 103400 / NCIMB 10682 / NRRL B-4536 / VPI 7372) (Clostridium thermocellum): pyrB (A3DE08; by sequence model)
- Acidiphilium cryptum (strain JF-5): pyrB (A5FWH1; by sequence model)
- Acidithiobacillus ferrooxidans (strain ATCC 23270 / DSM 14882 / CIP 104768 / NCIMB 8455) (Ferrobacillus ferrooxidans (strain ATCC 23270)): pyrB (B7JAG8; by sequence model)
- Acidithiobacillus ferrooxidans (strain ATCC 53993 / BNL-5-31) (Leptospirillum ferrooxidans (ATCC 53993)): pyrB (B5EQG3; by sequence model)
- Acidothermus cellulolyticus (strain ATCC 43068 / DSM 8971 / 11B): pyrB (A0LUG3; by sequence model)
- Acidovorax ebreus (strain TPSY) (Diaphorobacter sp. (strain TPSY)): pyrB (B9MF57; by sequence model)
- Acidovorax sp. (strain JS42): pyrB (A1WBQ7; by sequence model)
- Acinetobacter baumannii (strain AB0057): pyrB (B7IAG6; by sequence model)
- Acinetobacter baumannii (strain AB307-0294): pyrB (B7GWH6; by sequence model)
- Acinetobacter baumannii (strain ACICU): pyrB (B2HWY0; by sequence model)
- Acinetobacter baumannii (strain ATCC 17978 / DSM 105126 / CIP 53.77 / LMG 1025 / NCDC KC755 / 5377): pyrB (A3M3X6; by sequence model)
- Acinetobacter baumannii (strain AYE): pyrB (B0VAL3; by sequence model)
- Acinetobacter baumannii (strain SDF): pyrB (B0VLH2; by sequence model)
- Acinetobacter baylyi (strain ATCC 33305 / BD413 / ADP1): pyrB (Q6FCR5; by sequence model)
- Aeromonas hydrophila subsp. hydrophila (strain ATCC 7966 / DSM 30187 / BCRC 13018 / CCUG 14551 / JCM 1027 / KCTC 2358 / NCIMB 9240 / NCTC 8049): pyrB (A0KQG0; by sequence model)
- Aeromonas salmonicida (strain A449): pyrB (A4SHP8; by sequence model)
- Aeropyrum pernix (strain ATCC 700893 / DSM 11879 / JCM 9820 / NBRC 100138 / K1): pyrB (Q9YBD4; by sequence model)
- Afipia carboxidovorans (strain ATCC 49405 / DSM 1227 / KCTC 32145 / OM5) (Oligotropha carboxidovorans): pyrB (B6JFV4; by sequence model)
- Agrobacterium fabrum (strain C58 / ATCC 33970) (Agrobacterium tumefaciens (strain C58)): pyrB (Q8UFT9; by sequence model)
- Akkermansia muciniphila (strain ATCC BAA-835 / DSM 22959 / JCM 33894 / BCRC 81048 / CCUG 64013 / CIP 107961 / Muc): pyrB (B2ULR3; by sequence model)
- Albidiferax ferrireducens (strain ATCC BAA-621 / DSM 15236 / T118) (Rhodoferax ferrireducens): pyrB (Q21YN9; by sequence model)
- Alcanivorax borkumensis (strain ATCC 700651 / DSM 11573 / NCIMB 13689 / SK2): pyrB (Q0VTM5; by sequence model)
- Aliarcobacter butzleri (strain RM4018) (Arcobacter butzleri): pyrB (A8ERG2; by sequence model)
- Aliivibrio fischeri (strain ATCC 700601 / ES114) (Vibrio fischeri): pyrB (Q5E7U5; by sequence model)
- Aliivibrio fischeri (strain MJ11) (Vibrio fischeri): pyrB (B5F9P9; by sequence model)
- Aliivibrio salmonicida (strain LFI1238) (Vibrio salmonicida (strain LFI1238)): pyrB (B6EMS5; by sequence model)
- Alkalilimnicola ehrlichii (strain ATCC BAA-1101 / DSM 17681 / MLHE-1): pyrB (Q0ABT6; by sequence model)
- Alkaliphilus metalliredigens (strain QYMF): pyrB (A6TVR2; by sequence model)
- Alkaliphilus oremlandii (strain OhILAs) (Clostridium oremlandii (strain OhILAs)): pyrB (A8MIU1; by sequence model)
- Anaeromyxobacter dehalogenans (strain 2CP-C): pyrB (Q2IIB1; by sequence model)
- Anaeromyxobacter dehalogenans (strain ATCC BAA-258 / DSM 21875 / 2CP-1): pyrB (B8JAE9; by sequence model)
- Anaeromyxobacter sp. (strain Fw109-5): pyrB (A7HCE9; by sequence model)
- Anaeromyxobacter sp. (strain K): pyrB (B4UDQ3; by sequence model)
- Anaplasma marginale (strain St. Maries): pyrB (Q5PAN5; by sequence model)
- Anaplasma phagocytophilum (strain HZ): pyrB (Q2GKK3; by sequence model)
- Aquifex aeolicus (strain VF5): pyrB (O66726; by sequence model)
- Arabidopsis thaliana (Mouse-ear cress): PYRB (P49077; by similarity)
- Archaeoglobus fulgidus (strain ATCC 49558 / DSM 4304 / JCM 9628 / NBRC 100126 / VC-16): pyrB (O30130; by sequence model)
- Aromatoleum aromaticum (strain DSM 19018 / LMG 30748 / EbN1) (Azoarcus sp. (strain EbN1)): pyrB (Q5P6I4; by sequence model)
- Arthrobacter sp. (strain FB24): pyrB (A0JX76; by sequence model)
- Aspergillus nidulans (strain FGSC A4 / ATCC 38163 / CBS 112.46 / NRRL 194 / M139) (Emericella nidulans): pyrABCN (O93937; by similarity)
- Azoarcus olearius: pyrB (A1KB72; by sequence model)
- Azobacteroides pseudotrichonymphae genomovar. CFP2: pyrB (B6YRC6; by sequence model)
- Azorhizobium caulinodans (strain ATCC 43989 / DSM 5975 / JCM 20966 / LMG 6465 / NBRC 14845 / NCIMB 13405 / ORS 571): pyrB (A8ICW0; by sequence model)
- Azotobacter vinelandii (strain DJ / ATCC BAA-1303): pyrB (C1DI75; by sequence model)
- Bacillus anthracis: pyrB (Q81WE9; by sequence model)
- Bacillus anthracis (strain A0248): pyrB (C3P659; by sequence model)
- Bacillus anthracis (strain CDC 684 / NRRL 3495): pyrB (C3L737; by sequence model)
- Bacillus caldolyticus: pyrB (P41008; by sequence model)
- Bacillus cereus (strain 03BB102): pyrB (C1EPQ3; by sequence model)
- Bacillus cereus (strain AH187): pyrB (B7HLM3; by sequence model)
- Bacillus cereus (strain AH820): pyrB (B7JJX6; by sequence model)
- Bacillus cereus (strain ATCC 10987 / NRS 248): pyrB (Q732I0; by sequence model)
- Bacillus cereus (strain ATCC 14579 / DSM 31 / CCUG 7414 / JCM 2152 / NBRC 15305 / NCIMB 9373 / NCTC 2599 / NRRL B-3711): pyrB (Q819S0; by sequence model)
- Bacillus cereus (strain B4264): pyrB (B7H6M5; by sequence model)
- Bacillus cereus (strain G9842): pyrB (B7IUP9; by sequence model)
- Bacillus cereus (strain Q1): pyrB (B9IVW6; by sequence model)
- Bacillus cereus (strain ZK / E33L): pyrB (Q636D7; by sequence model)
- Bacillus cytotoxicus (strain DSM 22905 / CIP 110041 / 391-98 / NVH 391-98): pyrB (A7GRL4; by sequence model)
- Bacillus licheniformis (strain ATCC 14580 / DSM 13 / JCM 2505 / CCUG 7422 / NBRC 12200 / NCIMB 9375 / NCTC 10341 / NRRL NRS-1264 / Gibson 46): pyrB (Q65JV0; by sequence model)
- Bacillus mycoides (strain KBAB4) (Bacillus weihenstephanensis): pyrB (A9VTC9; by sequence model)
- Bacillus pumilus (strain SAFR-032): pyrB (A8FD14; by sequence model)
- Bacillus subtilis (strain 168): pyrB (P05654; by sequence model)
- Bacillus thuringiensis (strain Al Hakam): pyrB (A0RHR1; by sequence model)
- Bacillus thuringiensis subsp. konkukian (strain 97-27): pyrB (Q6HES5; by sequence model)
- Bacillus velezensis (strain DSM 23117 / BGSC 10A6 / LMG 26770 / FZB42) (Bacillus amyloliquefaciens subsp. plantarum): pyrB (A7Z4G9; by sequence model)
- Bacteroides fragilis (strain ATCC 25285 / DSM 2151 / CCUG 4856 / JCM 11019 / LMG 10263 / NCTC 9343 / Onslow / VPI 2553 / EN-2): pyrB (Q5LD54; by sequence model)
- Bacteroides fragilis (strain YCH46): pyrB (Q64U74; by sequence model)
- Bacteroides thetaiotaomicron (strain ATCC 29148 / DSM 2079 / JCM 5827 / CCUG 10774 / NCTC 10582 / VPI-5482 / E50): pyrB (Q8A9S3; by sequence model)
- Bartonella bacilliformis (strain ATCC 35685 / KC583 / Herrer 020/F12,63): pyrB (A1UT24; by sequence model)
- Bartonella henselae (strain ATCC 49882 / DSM 28221 / CCUG 30454 / Houston 1) (Rochalimaea henselae): pyrB (Q6G3F3; by sequence model)
- Bartonella quintana (strain Toulouse) (Rochalimaea quintana): pyrB (Q6FZS5; by sequence model)
- Bartonella tribocorum (strain DSM 28219 / CCUG 45778 / CIP 105476 / IBS 506): pyrB (A9IU46; by sequence model)
- Baumannia cicadellinicola subsp. Homalodisca coagulata: pyrB (Q1LTK6; by sequence model)
- Beijerinckia indica subsp. indica (strain ATCC 9039 / DSM 1715 / NCIMB 8712): pyrB (B2IEN5; by sequence model)
- Beutenbergia cavernae (strain ATCC BAA-8 / DSM 12333 / CCUG 43141 / JCM 11478 / NBRC 16432 / NCIMB 13614 / HKI 0122): pyrB (C5C683; by sequence model)
- Bifidobacterium adolescentis (strain ATCC 15703 / DSM 20083 / NCTC 11814 / E194a): pyrB (A1A1F7; by sequence model)
- Bifidobacterium longum (strain DJO10A): pyrB (B3DS61; by sequence model)
- Bifidobacterium longum (strain NCC 2705): pyrB (Q8G655; by sequence model)
- Bifidobacterium longum subsp. infantis (strain ATCC 15697 / DSM 20088 / JCM 1222 / NCTC 11817 / S12): pyrB (B7GRV4; by sequence model)
- Bordetella bronchiseptica (strain ATCC BAA-588 / NCTC 13252 / RB50) (Alcaligenes bronchisepticus): pyrB (Q7WF77; by sequence model)
- Bordetella parapertussis (strain 12822 / ATCC BAA-587 / NCTC 13253): pyrB (Q7W3U7; by sequence model)
- Bordetella pertussis (strain Tohama I / ATCC BAA-589 / NCTC 13251): pyrB (Q7W044; by sequence model)
- Brachyspira hyodysenteriae (strain ATCC 49526 / WA1): pyrB (C0QVX1; by sequence model)
- Bradyrhizobium diazoefficiens (strain JCM 10833 / BCRC 13528 / IAM 13628 / NBRC 14792 / USDA 110): pyrB (Q89K19; by sequence model)
- Bradyrhizobium sp. (strain BTAi1 / ATCC BAA-1182): pyrB (A5EKQ8; by sequence model)
- Bradyrhizobium sp. (strain ORS 278): pyrB (A4YWG4; by sequence model)
- Brucella abortus (strain 2308): pyrB (Q2YKL8; by sequence model)
- Brucella abortus (strain S19): pyrB (B2SB57; by sequence model)
- Brucella abortus biovar 1 (strain 9-941): pyrB (Q577Z8; by sequence model)
- Brucella anthropi (strain ATCC 49188 / DSM 6882 / CCUG 24695 / JCM 21032 / LMG 3331 / NBRC 15819 / NCTC 12168 / Alc 37) (Ochrobactrum anthropi): pyrB (A6X568; by sequence model)
- Brucella canis (strain ATCC 23365 / NCTC 10854 / RM-666): pyrB (A9MBN9; by sequence model)
- Brucella melitensis biotype 1 (strain ATCC 23456 / CCUG 17765 / NCTC 10094 / 16M): pyrB (P65611; by sequence model)
- Brucella melitensis biotype 2 (strain ATCC 23457): pyrB (C0RLC0; by sequence model)
- Brucella ovis (strain ATCC 25840 / 63/290 / NCTC 10512): pyrB (A5VUT1; by sequence model)
- Brucella suis (strain ATCC 23445 / NCTC 10510): pyrB (A9WYR8; by sequence model)
- Brucella suis biovar 1 (strain 1330): pyrB (P65612; by sequence model)
- Buchnera aphidicola subsp. Acyrthosiphon pisum (strain 5A): pyrB (B8D9F4; by sequence model)
- Buchnera aphidicola subsp. Acyrthosiphon pisum (strain APS) (Acyrthosiphon pisum symbiotic bacterium): pyrB (P57450; by sequence model)
- Buchnera aphidicola subsp. Acyrthosiphon pisum (strain Tuc7): pyrB (B8D7Q6; by sequence model)
- Buchnera aphidicola subsp. Schizaphis graminum (strain Sg): pyrB (Q8K9H9; by sequence model)
- Burkholderia ambifaria (strain ATCC BAA-244 / DSM 16087 / CCUG 44356 / LMG 19182 / AMMD) (Burkholderia cepacia (strain AMMD)): pyrB (Q0BHS4; by sequence model)
- Burkholderia ambifaria (strain MC40-6): pyrB (B1YU30; by sequence model)
- Burkholderia cenocepacia (strain ATCC BAA-245 / DSM 16553 / LMG 16656 / NCTC 13227 / J2315 / CF5610) (Burkholderia cepacia (strain J2315)): pyrB (B4ECT0; by sequence model)
- Burkholderia cenocepacia (strain HI2424): pyrB (A0K543; by sequence model)
- Burkholderia lata (strain ATCC 17760 / DSM 23089 / LMG 22485 / NCIMB 9086 / R18194 / 383): pyrB (Q39J02; by sequence model)
- Burkholderia mallei (strain ATCC 23344): pyrB (Q62I89; by sequence model)
- Burkholderia mallei (strain NCTC 10229): pyrB (A2S9T2; by sequence model)
- Burkholderia mallei (strain NCTC 10247): pyrB (A3MMA7; by sequence model)
- Burkholderia mallei (strain SAVP1): pyrB (A1V206; by sequence model)
- Burkholderia multivorans (strain ATCC 17616 / 249): pyrB (A9AFI4; by sequence model)
- Burkholderia orbicola (strain AU 1054): pyrB (Q1BYK8; by sequence model)
- Burkholderia orbicola (strain MC0-3): pyrB (B1JWP2; by sequence model)
- Burkholderia pseudomallei (strain 1106a): pyrB (A3NYG2; by sequence model)
- Burkholderia pseudomallei (strain 1710b): pyrB (Q3JPG4; by sequence model)
- Burkholderia pseudomallei (strain 668): pyrB (A3NCQ0; by sequence model)
- Burkholderia pseudomallei (strain K96243): pyrB (Q63RI2; by sequence model)
- Burkholderia thailandensis (strain ATCC 700388 / DSM 13276 / CCUG 48851 / CIP 106301 / E264): pyrB (Q2SYI8; by sequence model)
- Burkholderia vietnamiensis (strain G4 / LMG 22486) (Burkholderia cepacia (strain R1808)): pyrB (A4JC10; by sequence model)
- Caenorhabditis elegans: pyr-1 (Q18990; by similarity)
- Caldanaerobacter subterraneus subsp. tengcongensis (strain DSM 15242 / JCM 11007 / NBRC 100824 / MB4) (Thermoanaerobacter tengcongensis): pyrB (Q8R9R5; by sequence model)
- Caldicellulosiruptor bescii (strain ATCC BAA-1888 / DSM 6725 / KCTC 15123 / Z-1320) (Anaerocellum thermophilum): pyrB (B9MS21; by sequence model)
- Caldicellulosiruptor saccharolyticus (strain ATCC 43494 / DSM 8903 / Tp8T 6331): pyrB (A4XKT1; by sequence model)
- Caldivirga maquilingensis (strain ATCC 700844 / DSM 13496 / JCM 10307 / IC-167): pyrB (A8MAC7; by sequence model)
- Campylobacter concisus (strain 13826): pyrB (A7ZEC2; by sequence model)
- Campylobacter curvus (strain 525.92): pyrB (A7GXT8; by sequence model)
- Campylobacter fetus subsp. fetus (strain 82-40): pyrB (A0RQX6; by sequence model)
- Campylobacter hominis (strain ATCC BAA-381 / DSM 21671 / CCUG 45161 / LMG 19568 / NCTC 13146 / CH001A): pyrB (A7I1Y4; by sequence model)
- Campylobacter jejuni (strain RM1221): pyrB (Q5HU06; by sequence model)
- Campylobacter jejuni subsp. doylei (strain ATCC BAA-1458 / RM4099 / 269.97): pyrB (A7H2Q9; by sequence model)
- Campylobacter jejuni subsp. jejuni serotype O:2 (strain ATCC 700819 / NCTC 11168): pyrB (Q9PNJ6; by sequence model)
- Campylobacter jejuni subsp. jejuni serotype O:23/36 (strain 81-176): pyrB (A1W085; by sequence model)
- Campylobacter jejuni subsp. jejuni serotype O:6 (strain 81116 / NCTC 11828): pyrB (A8FMF1; by sequence model)
- Campylobacter lari (strain RM2100 / D67 / ATCC BAA-1060): pyrB (B9KCT6; by sequence model)
- Carboxydothermus hydrogenoformans (strain ATCC BAA-161 / DSM 6008 / Z-2901): pyrB (Q3AC00; by sequence model)
- Caulobacter sp. (strain K31): pyrB (B0T190; by sequence model)
- Caulobacter vibrioides (strain ATCC 19089 / CIP 103742 / CB 15) (Caulobacter crescentus): pyrB (Q9A5K4; by sequence model)
- Cellvibrio japonicus (strain Ueda107) (Pseudomonas fluorescens subsp. cellulosa): pyrB (B3PKF2; by sequence model)
- Cenarchaeum symbiosum (strain A): pyrB (A0RXJ5; by sequence model)
- Cereibacter sphaeroides (strain ATCC 17023 / DSM 158 / JCM 6121 / CCUG 31486 / LMG 2827 / NBRC 12203 / NCIMB 8253 / ATH 2.4.1.) (Rhodobacter sphaeroides): pyrB (Q3IZ49; by sequence model)
- Cereibacter sphaeroides (strain ATCC 17025 / ATH 2.4.3) (Rhodobacter sphaeroides): pyrB (A4WP19; by sequence model)
- Cereibacter sphaeroides (strain ATCC 17029 / ATH 2.4.9) (Rhodobacter sphaeroides): pyrB (A3PN48; by sequence model)
- Cereibacter sphaeroides (strain KD131 / KCTC 12085) (Rhodobacter sphaeroides): pyrB (B9KNE8; by sequence model)
- Chelativorans sp. (strain BNC1): pyrB (Q11IM0; by sequence model)
- Chlorobaculum parvum (strain DSM 263 / NCIMB 8327) (Chlorobium vibrioforme subsp. thiosulfatophilum): pyrB (B3QQ34; by sequence model)
- Chlorobaculum tepidum (strain ATCC 49652 / DSM 12025 / NBRC 103806 / TLS) (Chlorobium tepidum): pyrB (Q8KBI7; by sequence model)
- Chlorobium chlorochromatii (strain CaD3): pyrB (Q3AQY1; by sequence model)
- Chlorobium limicola (strain DSM 245 / NBRC 103803 / 6330): pyrB (B3EEL7; by sequence model)
- Chlorobium luteolum (strain DSM 273 / BCRC 81028 / 2530) (Pelodictyon luteolum): pyrB (Q3B5K1; by sequence model)
- Chlorobium phaeobacteroides (strain DSM 266 / SMG 266 / 2430): pyrB (A1BEE6; by sequence model)
- Chlorobium phaeovibrioides (strain DSM 265 / 1930) (Prosthecochloris vibrioformis (strain DSM 265)): pyrB (A4SDL1; by sequence model)
- Chloroflexus aggregans (strain MD-66 / DSM 9485): pyrB (B8G8T0; by sequence model)
- Chloroflexus aurantiacus (strain ATCC 29364 / DSM 637 / Y-400-fl): pyrB (B9LFU5; by sequence model)
- Chloroflexus aurantiacus (strain ATCC 29366 / DSM 635 / J-10-fl): pyrB (A9WDU7; by sequence model)
- Christiangramia forsetii (strain DSM 17595 / CGMCC 1.15422 / KT0803) (Gramella forsetii): pyrB (A0M2G8; by sequence model)
- Chromobacterium violaceum (strain ATCC 12472 / DSM 30191 / JCM 1249 / CCUG 213 / NBRC 12614 / NCIMB 9131 / NCTC 9757 / MK): pyrB (Q7P145; by sequence model)
- Citrifermentans bemidjiense (strain ATCC BAA-1014 / DSM 16622 / JCM 12645 / Bem) (Geobacter bemidjiensis): pyrB (B5EB49; by sequence model)
- Citrobacter koseri (strain ATCC BAA-895 / CDC 4225-83 / SGSC4696): pyrB (A8AMC8; by sequence model)
- Clavibacter michiganensis subsp. michiganensis (strain NCPPB 382): pyrB (A5CRX9; by sequence model)
- Clavibacter sepedonicus (Clavibacter michiganensis subsp. sepedonicus): pyrB (B0REW3; by sequence model)
- Clostridioides difficile (strain 630) (Peptoclostridium difficile): pyrB (Q18CS8; by sequence model)
- Clostridium acetobutylicum (strain ATCC 824 / DSM 792 / JCM 1419 / IAM 19013 / LMG 5710 / NBRC 13948 / NRRL B-527 / VKM B-1787 / 2291 / W): pyrB (Q97FS3; by sequence model)
- Clostridium beijerinckii (strain ATCC 51743 / NCIMB 8052) (Clostridium acetobutylicum): pyrB (A6LS54; by sequence model)
- Clostridium botulinum (strain 657 / Type Ba4): pyrB (C3KU87; by sequence model)
- Clostridium botulinum (strain ATCC 19397 / Type A): pyrB (A7FYJ2; by sequence model)
- Clostridium botulinum (strain Alaska E43 / Type E3): pyrB (B2UW93; by sequence model)
- Clostridium botulinum (strain Eklund 17B / Type B): pyrB (B2TNG3; by sequence model)
- Clostridium botulinum (strain Hall / ATCC 3502 / NCTC 13319 / Type A): pyrB (A5I6X1; by sequence model)
- Clostridium botulinum (strain Kyoto / Type A2): pyrB (C1FLB6; by sequence model)
- Clostridium botulinum (strain Langeland / NCTC 10281 / Type F): pyrB (A7GII2; by sequence model)
- Clostridium botulinum (strain Loch Maree / Type A3): pyrB (B1L1E7; by sequence model)
- Clostridium botulinum (strain Okra / Type B1): pyrB (B1INE7; by sequence model)
- Clostridium kluyveri (strain ATCC 8527 / DSM 555 / NBRC 12016 / NCIMB 10680 / K1): pyrB (A5N2L8; by sequence model)
- Clostridium kluyveri (strain NBRC 12016): pyrB (B9E695; by sequence model)
- Clostridium novyi (strain NT): pyrB (A0Q2N5; by sequence model)
- Clostridium perfringens (strain 13 / Type A): pyrB (Q8XL59; by sequence model)
- Clostridium perfringens (strain ATCC 13124 / DSM 756 / JCM 1290 / NCIMB 6125 / NCTC 8237 / Type A): pyrB (Q0TRA8; by sequence model)
- Clostridium perfringens (strain SM101 / Type A): pyrB (Q0STN4; by sequence model)
- Coprothermobacter proteolyticus (strain ATCC 35245 / DSM 5265 / OCM 4 / BT): pyrB (B5YA17; by sequence model)
- Corynebacterium aurimucosum (strain ATCC 700975 / DSM 44827 / CIP 107346 / CN-1) (Corynebacterium nigricans): pyrB (C3PG15; by sequence model)
- Corynebacterium diphtheriae (strain ATCC 700971 / NCTC 13129 / Biotype gravis): pyrB (Q6NH13; by sequence model)
- Corynebacterium efficiens (strain DSM 44549 / YS-314 / AJ 12310 / JCM 11189 / NBRC 100395): pyrB (Q8FT39; by sequence model)
- Corynebacterium glutamicum (strain ATCC 13032 / DSM 20300 / JCM 1318 / BCRC 11384 / CCUG 27702 / LMG 3730 / NBRC 12168 / NCIMB 10025 / NRRL B-2784 / 534): pyrB (Q8NQ38; by sequence model)
- Corynebacterium glutamicum (strain R): pyrB (A4QEI7; by sequence model)
- Corynebacterium jeikeium (strain K411): pyrB (Q4JVG8; by sequence model)
- Corynebacterium kroppenstedtii (strain DSM 44385 / JCM 11950 / CIP 105744 / CCUG 35717): pyrB (C4LIU1; by sequence model)
- Corynebacterium urealyticum (strain ATCC 43042 / DSM 7109): pyrB (B1VDM8; by sequence model)
- Coxiella burnetii (strain CbuG_Q212) (Coxiella burnetii (strain Q212)): pyrB (B6J3V8; by sequence model)
- Coxiella burnetii (strain CbuK_Q154) (Coxiella burnetii (strain Q154)): pyrB (B6J6M5; by sequence model)
- Coxiella burnetii (strain Dugway 5J108-111): pyrB (A9KDE9; by sequence model)
- Coxiella burnetii (strain RSA 331 / Henzerling II): pyrB (A9NBU3; by sequence model)
- Coxiella burnetii (strain RSA 493 / Nine Mile phase I): pyrB (Q83A16; by sequence model)
- Cronobacter sakazakii (strain ATCC BAA-894) (Enterobacter sakazakii): pyrB (A7MQG0; by sequence model)
- Cupriavidus metallidurans (strain ATCC 43123 / DSM 2839 / NBRC 102507 / CH34) (Ralstonia metallidurans): pyrB (Q1LJR3; by sequence model)
- Cupriavidus necator (strain ATCC 17699 / DSM 428 / KCTC 22496 / NCIMB 10442 / H16 / Stanier 337) (Ralstonia eutropha): pyrB (Q0K7N2; by sequence model)
- Cupriavidus pinatubonensis (strain JMP 134 / LMG 1197) (Cupriavidus necator (strain JMP 134)): pyrB (Q474U3; by sequence model)
- Cupriavidus taiwanensis (strain DSM 17343 / BCRC 17206 / CCUG 44338 / CIP 107171 / LMG 19424 / R1) (Ralstonia taiwanensis (strain LMG 19424)): pyrB (B3R5Y0; by sequence model)
- Cutibacterium acnes (strain DSM 16379 / KPA171202) (Propionibacterium acnes): pyrB (Q6A917; by sequence model)
- Cytophaga hutchinsonii (strain ATCC 33406 / DSM 1761 / CIP 103989 / NBRC 15051 / NCIMB 9469 / D465): pyrB (Q11YY8; by sequence model)
- Dechloromonas aromatica (strain RCB): pyrB (Q478W3; by sequence model)
- Dehalococcoides mccartyi (strain ATCC BAA-2100 / JCM 16839 / KCTC 5957 / BAV1): pyrB (A5FQE1; by sequence model)
- Dehalococcoides mccartyi (strain ATCC BAA-2266 / KCTC 15142 / 195) (Dehalococcoides ethenogenes (strain 195)): pyrB (Q3Z787; by sequence model)
- Dehalococcoides mccartyi (strain CBDB1): pyrB (Q3ZY97; by sequence model)
- Deinococcus geothermalis (strain DSM 11300 / CIP 105573 / AG-3a): pyrB (Q1J129; by sequence model)
- Deinococcus radiodurans (strain ATCC 13939 / DSM 20539 / JCM 16871 / CCUG 27074 / LMG 4051 / NBRC 15346 / NCIMB 9279 / VKM B-1422 / R1): pyrB (Q9RVC0; by sequence model)
- Delftia acidovorans (strain DSM 14801 / SPH-1): pyrB (A9BY86; by sequence model)
- Desulfitobacterium hafniense (strain DSM 10664 / DCB-2): pyrB (B8FT13; by sequence model)
- Desulfitobacterium hafniense (strain Y51): pyrB (Q24TJ1; by sequence model)
- Desulforamulus reducens (strain ATCC BAA-1160 / DSM 100696 / MI-1) (Desulfotomaculum reducens): pyrB (A4J555; by sequence model)
- Desulforapulum autotrophicum (strain ATCC 43914 / DSM 3382 / VKM B-1955 / HRM2) (Desulfobacterium autotrophicum): pyrB (C0QJ55; by sequence model)
- Desulforudis audaxviator (strain MP104C): pyrB (B1I4N1; by sequence model)
- Desulfosudis oleivorans (strain DSM 6200 / JCM 39069 / Hxd3) (Desulfococcus oleovorans): pyrB (A8ZU12; by sequence model)
- Desulfotalea psychrophila (strain LSv54 / DSM 12343): pyrB (Q6AS40; by sequence model)
- Desulfovibrio desulfuricans (strain ATCC 27774 / DSM 6949 / MB): pyrB (B8J2A8; by sequence model)
- Dichelobacter nodosus (strain VCS1703A): pyrB (A5EVP6; by sequence model)
- Dictyostelium discoideum (Social amoeba): pyr1-3 (P20054; by similarity)
- Dinoroseobacter shibae (strain DSM 16493 / NCIMB 14021 / DFL 12): pyrB (A8LL75; by sequence model)
- Drosophila melanogaster (Fruit fly): r (P05990; by similarity)
- Ectopseudomonas mendocina (strain ymp) (Pseudomonas mendocina): pyrB (A4XPA4; by sequence model)
- Ehrlichia canis (strain Jake): pyrB (Q3YS44; by sequence model)
- Ehrlichia chaffeensis (strain ATCC CRL-10679 / Arkansas): pyrB (Q2GGK2; by sequence model)
- Ehrlichia ruminantium (strain Gardel): pyrB (Q5FGW9; by sequence model)
- Ehrlichia ruminantium (strain Welgevonden): pyrB (Q5HBA3; by sequence model)
- Endomicrobium trichonymphae: pyrB (B1GYY8; by sequence model)
- Enterobacter sp. (strain 638): pyrB (A4W605; by sequence model)
- Enterococcus faecalis (strain ATCC 700802 / V583): pyrB (Q9L4T8; by sequence model)
- Erythrobacter litoralis (strain HTCC2594): pyrB (Q2NDE3; by sequence model)
- Escherichia coli (strain 55989 / EAEC): pyrB (B7LCV3; by sequence model)
- Escherichia coli (strain ATCC 8739 / DSM 1576 / NBRC 3972 / NCIMB 8545 / WDCM 00012 / Crooks): pyrB (B1ISW0; by sequence model)
- Escherichia coli (strain K12 / DH10B): pyrB (B1XEM6; by sequence model)
- Escherichia coli (strain K12 / MC4100 / BW2952): pyrB (C4ZRB8; by sequence model)
- Escherichia coli (strain SE11): pyrB (B6I2F9; by sequence model)
- Escherichia coli (strain SMS-3-5 / SECEC): pyrB (B1LRD2; by sequence model)
- Escherichia coli (strain UTI89 / UPEC): pyrB (Q1R309; by sequence model)
- Escherichia coli O127:H6 (strain E2348/69 / EPEC): pyrB (B7UQQ5; by sequence model)
- Escherichia coli O139:H28 (strain E24377A / ETEC): pyrB (A7ZVC7; by sequence model)
- Escherichia coli O157:H7: pyrB (P0A788; by sequence model)
- Escherichia coli O157:H7 (strain EC4115 / EHEC): pyrB (B5Z3K3; by sequence model)
- Escherichia coli O17:K52:H18 (strain UMN026 / ExPEC): pyrB (B7NGH8; by sequence model)
- Escherichia coli O1:K1 / APEC: pyrB (A1AJF0; by sequence model)
- Escherichia coli O45:K1 (strain S88 / ExPEC): pyrB (B7MLQ3; by sequence model)
- Escherichia coli O6:H1 (strain CFT073 / ATCC 700928 / UPEC): pyrB (P0A787; by sequence model)
- Escherichia coli O6:K15:H31 (strain 536 / UPEC): pyrB (Q0T9E3; by sequence model)
- Escherichia coli O7:K1 (strain IAI39 / ExPEC): pyrB (B7NUG1; by sequence model)
- Escherichia coli O8 (strain IAI1): pyrB (B7M9K5; by sequence model)
- Escherichia coli O81 (strain ED1a): pyrB (B7MTC3; by sequence model)
- Escherichia coli O9:H4 (strain HS): pyrB (A8A803; by sequence model)
- Escherichia fergusonii (strain ATCC 35469 / DSM 13698 / CCUG 18766 / IAM 14443 / JCM 21226 / LMG 7866 / NBRC 102419 / NCTC 12128 / CDC 0568-73): pyrB (B7LMR8; by sequence model)
- Finegoldia magna (strain ATCC 29328 / DSM 20472 / WAL 2508) (Peptostreptococcus magnus): pyrB (B0S198; by sequence model)
- Flavobacterium johnsoniae (strain ATCC 17061 / DSM 2064 / JCM 8514 / BCRC 14874 / CCUG 350202 / NBRC 14942 / NCIMB 11054 / UW101) (Cytophaga johnsonae): pyrB (A5FB79; by sequence model)
- Flavobacterium psychrophilum (strain ATCC 49511 / DSM 21280 / CIP 103535 / JIP02/86): pyrB (A6H0I8; by sequence model)
- Frankia alni (strain DSM 45986 / CECT 9034 / ACN14a): pyrB (Q0RF77; by sequence model)
- Frankia casuarinae (strain DSM 45818 / CECT 9043 / HFP020203 / CcI3): pyrB (Q2J833; by sequence model)
- Fusobacterium nucleatum subsp. nucleatum (strain ATCC 25586 / DSM 15643 / BCRC 10681 / CIP 101130 / JCM 8532 / KCTC 2640 / LMG 13131 / VPI 4355): pyrB (Q8RG89; by sequence model)
- Gemmatimonas aurantiaca (strain DSM 14586 / JCM 11422 / NBRC 100505 / T-27): pyrB (C1A8J7; by sequence model)
- Geobacillus kaustophilus (strain HTA426): pyrB (Q5L0U6; by sequence model)
- Geobacillus sp. (strain WCH70): pyrB (C5D8P7; by sequence model)
- Geobacillus thermodenitrificans (strain NG80-2): pyrB (A4IM30; by sequence model)
- Geobacter metallireducens (strain ATCC 53774 / DSM 7210 / GS-15): pyrB (Q39US4; by sequence model)
- Geobacter sp. (strain M21): pyrB (C6DZ52; by sequence model)
- Geobacter sulfurreducens (strain ATCC 51573 / DSM 12127 / PCA): pyrB (Q74DP5; by sequence model)
- Geotalea daltonii (strain DSM 22248 / JCM 15807 / FRC-32) (Geobacter daltonii): pyrB (B9M4S3; by sequence model)
- Geotalea uraniireducens (strain Rf4) (Geobacter uraniireducens): pyrB (A5GF41; by sequence model)
- Gillisella ampelina (strain ATCC BAA-846 / DSM 112012 / S4) (Agrobacterium vitis): pyrB (B9JVI4; by sequence model)
- Gloeobacter violaceus (strain ATCC 29082 / PCC 7421): pyrB (Q7NCV1; by sequence model)
- Gluconacetobacter diazotrophicus (strain ATCC 49037 / DSM 5601 / CCUG 37298 / CIP 103539 / LMG 7603 / PAl5): pyrB (A9GZR7; by sequence model)
- Gluconobacter oxydans (strain 621H) (Gluconobacter suboxydans): pyrB (Q5FRG8; by sequence model)
- Granulibacter bethesdensis (strain ATCC BAA-1260 / CGDNIH1): pyrB (Q0BTZ5; by sequence model)
- Hahella chejuensis (strain KCTC 2396): pyrB (Q2SPG7; by sequence model)
- Halalkalibacterium halodurans (strain ATCC BAA-125 / DSM 18197 / FERM 7344 / JCM 9153 / C-125) (Bacillus halodurans): pyrB (Q9K9V6; by sequence model)
- Haloarcula marismortui (strain ATCC 43049 / DSM 3752 / JCM 8966 / VKM B-1809) (Halobacterium marismortui): pyrB (Q5V2T3; by sequence model)
- Halobacterium salinarum (strain ATCC 700922 / JCM 11081 / NRC-1) (Halobacterium halobium): pyrB (Q9HHN4; by sequence model)
- Haloquadratum walsbyi (strain DSM 16790 / HBSQ001): pyrB (Q18J05; by sequence model)
- Halorhodospira halophila (strain DSM 244 / SL1) (Ectothiorhodospira halophila (strain DSM 244 / SL1)): pyrB (A1WVK5; by sequence model)
- Halorubrum lacusprofundi (strain ATCC 49239 / DSM 5036 / JCM 8891 / ACAM 34): pyrB (B9LND9; by sequence model)
- Halothermothrix orenii (strain H 168 / OCM 544 / DSM 9562): pyrB (B8CWM4; by sequence model)
- Hamiltonella defensa subsp. Acyrthosiphon pisum (strain 5AT): pyrB (C4K7I6; by sequence model)
- Helicobacter acinonychis (strain Sheeba): pyrB (Q17XN9; by sequence model)
- Helicobacter hepaticus (strain ATCC 51449 / 3B1): pyrB (Q7VIT3; by sequence model)
- Helicobacter pylori (strain ATCC 700392 / 26695) (Campylobacter pylori): pyrB (O25716; by sequence model)
- Helicobacter pylori (strain DSM 105292 / G27): pyrB (B5ZAD2; by sequence model)
- Helicobacter pylori (strain HPAG1): pyrB (Q1CUE2; by sequence model)
- Helicobacter pylori (strain J99 / ATCC 700824) (Campylobacter pylori J99): pyrB (Q9ZM81; by sequence model)
- Helicobacter pylori (strain P12): pyrB (B6JKT9; by sequence model)
- Helicobacter pylori (strain Shi470): pyrB (B2USJ6; by sequence model)
- Heliobacterium modesticaldum (strain ATCC 51547 / Ice1): pyrB (B0TGQ3; by sequence model)
- Herminiimonas arsenicoxydans: pyrB (A4G8L8; by sequence model)
- Hydrogenovibrio crunogenus (strain DSM 25203 / XCL-2) (Thiomicrospira crunogena): pyrB (Q31EK2; by sequence model)
- Hyperthermus butylicus (strain DSM 5456 / JCM 9403 / PLM1-5): pyrB (A2BJ24; by sequence model)
- Hyphomonas neptunium (strain ATCC 15444): pyrB (Q0BZU6; by sequence model)
- Ignicoccus hospitalis (strain KIN4/I / DSM 18386 / JCM 14125): pyrB (A8A8H6; by sequence model)
- Jannaschia sp. (strain CCS1): pyrB (Q28KE3; by sequence model)
- Janthinobacterium sp. (strain Marseille) (Minibacterium massiliensis): pyrB (A6T290; by sequence model)
- Kineococcus radiotolerans (strain ATCC BAA-149 / DSM 14245 / SRS30216): pyrB (A6WCD0; by sequence model)
- Klebsiella pneumoniae subsp. pneumoniae (strain ATCC 700721 / MGH 78578): pyrB (A6THH4; by sequence model)
- Klebsiella variicola (strain 342) (Klebsiella pneumoniae): pyrB (B5Y2U6; by sequence model)
- Korarchaeum cryptofilum (strain OPF8): pyrB (B1L385; by sequence model)
- Koribacter versatilis (strain Ellin345): pyrB (Q1IHT1; by sequence model)
- Lachnoclostridium phytofermentans (strain ATCC 700394 / DSM 18823 / ISDg) (Clostridium phytofermentans): pyrB (A9KNJ3; by sequence model)
- Lacticaseibacillus paracasei (strain ATCC 334 / BCRC 17002 / CCUG 31169 / CIP 107868 / KCTC 3260 / NRRL B-441) (Lactobacillus paracasei): pyrB (Q038Y9; by sequence model)
- Lactiplantibacillus plantarum (strain ATCC BAA-793 / NCIMB 8826 / WCFS1) (Lactobacillus plantarum): pyrB (P77883; by sequence model)
- Lactobacillus acidophilus (strain ATCC 700396 / NCK56 / N2 / NCFM): pyrB (Q5FJB7; by sequence model)
- Lactobacillus delbrueckii subsp. bulgaricus (strain ATCC 11842 / DSM 20081 / BCRC 10696 / JCM 1002 / NBRC 13953 / NCIMB 11778 / NCTC 12712 / WDCM 00102 / Lb 14): pyrB (Q1G866; by sequence model)
- Lactobacillus delbrueckii subsp. bulgaricus (strain ATCC BAA-365 / Lb-18): pyrB (Q047M5; by sequence model)
- Lactobacillus gasseri (strain ATCC 33323 / DSM 20243 / BCRC 14619 / CIP 102991 / JCM 1131 / KCTC 3163 / NCIMB 11718 / NCTC 13722 / AM63): pyrB (Q043A9; by sequence model)
- Lactobacillus helveticus (strain DPC 4571): pyrB (A8YVZ6; by sequence model)
- Lactobacillus johnsonii (strain CNCM I-12250 / La1 / NCC 533): pyrB (Q74J31; by sequence model)
- Lactobacillus leichmannii: pyrB (Q60252; by sequence model)
- Lactococcus lactis subsp. cremoris (strain MG1363): pyrB (Q9L4N6; by sequence model)
- Lactococcus lactis subsp. cremoris (strain SK11): pyrB (Q02XW6; by sequence model)
- Lactococcus lactis subsp. lactis (strain IL1403) (Streptococcus lactis): pyrB (Q9CF79; by sequence model)
- Laribacter hongkongensis (strain HLHK9): pyrB (C1D9A7; by sequence model)
- Latilactobacillus sakei subsp. sakei (strain 23K) (Lactobacillus sakei subsp. sakei): pyrB (Q38X27; by sequence model)
- Lawsonia intracellularis (strain PHE/MN1-00): pyrB (Q1MQ55; by sequence model)
- Legionella pneumophila (strain Corby): pyrB (A5IGX6; by sequence model)
- Legionella pneumophila (strain Lens): pyrB (Q5WYW3; by sequence model)
- Legionella pneumophila (strain Paris): pyrB (Q5X7G7; by sequence model)
- Legionella pneumophila subsp. pneumophila (strain Philadelphia 1 / ATCC 33152 / DSM 7513): pyrB (Q5ZXZ2; by sequence model)
- Leifsonia xyli subsp. xyli (strain CTCB07): pyrB (Q6AF88; by sequence model)
- Leptospira biflexa serovar Patoc (strain Patoc 1 / ATCC 23582 / Paris): pyrB (B0SMK5; by sequence model)
- Leptospira biflexa serovar Patoc (strain Patoc 1 / Ames): pyrB (B0SEH6; by sequence model)
- Leptospira borgpetersenii serovar Hardjo-bovis (strain JB197): pyrB (Q04UL7; by sequence model)
- Leptospira borgpetersenii serovar Hardjo-bovis (strain L550): pyrB (Q04YW0; by sequence model)
- Leptospira interrogans serogroup Icterohaemorrhagiae serovar Lai (strain 56601): pyrB (Q8F812; by sequence model)
- Leptospira interrogans serogroup Icterohaemorrhagiae serovar copenhageni (strain Fiocruz L1-130): pyrB (Q72NJ5; by sequence model)
- Leptothrix cholodnii (strain ATCC 51168 / LMG 8142 / SP-6) (Leptothrix discophora (strain SP-6)): pyrB (B1Y8E7; by sequence model)
- Leuconostoc citreum (strain KM20): pyrB (B1MZ77; by sequence model)
- Leuconostoc mesenteroides subsp. mesenteroides (strain ATCC 8293 / DSM 20343 / BCRC 11652 / CCM 1803 / JCM 6124 / NCDO 523 / NBRC 100496 / NCIMB 8023 / NCTC 12954 / NRRL B-1118 / 37Y): pyrB (Q03WW4; by sequence model)
- Ligilactobacillus salivarius (strain UCC118) (Lactobacillus salivarius): pyrB (Q1WVB2; by sequence model)
- Limosilactobacillus reuteri (strain DSM 20016) (Lactobacillus reuteri): pyrB (A5VHS1; by sequence model)
- Limosilactobacillus reuteri subsp. reuteri (strain JCM 1112) (Lactobacillus reuteri): pyrB (B2G5A1; by sequence model)
- Listeria innocua serovar 6a (strain ATCC BAA-680 / CLIP 11262): pyrB (Q92AH0; by sequence model)
- Listeria monocytogenes serotype 4a (strain HCC23): pyrB (B8DDR4; by sequence model)
- Listeria monocytogenes serotype 4b (strain CLIP80459): pyrB (C1KWD7; by sequence model)
- Listeria monocytogenes serotype 4b (strain F2365): pyrB (Q71YH8; by sequence model)
- Listeria monocytogenes serovar 1/2a (strain ATCC BAA-679 / EGD-e): pyrB (Q8Y662; by sequence model)
- Listeria welshimeri serovar 6b (strain ATCC 35897 / DSM 20650 / CCUG 15529 / CIP 8149 / NCTC 11857 / SLCC 5334 / V8): pyrB (A0AJU3; by sequence model)
- Macrococcoides caseolyticum (strain JCSC5402) (Macrococcus caseolyticus): pyrB (B9EB66; by sequence model)
- Magnetococcus marinus (strain ATCC BAA-1437 / JCM 17883 / MC-1): pyrB (A0L3T9; by sequence model)
- Malacoplasma penetrans (strain HF-2) (Mycoplasma penetrans): pyrB (Q8EUX9; by sequence model)

Enzyme classification: EC 2.1.3.2, aspartate carbamoyltransferase
Gene Ontology function: GO:0004070 aspartate carbamoyltransferase activity
Cross-references: EcoCyc ASPCARBTRANS-RXN; Reactome R-HSA-73573.6; MetaCyc ASPCARBTRANS-RXN; KEGG R01397
Rhea entry RHEA:20013. (part 1 of 2)
